Ampicillin
Mus musculus, Comparative Toxicogenomics Database, MeSH D000667

Ampicillin results in increased expression of mRNA:
- Cxcl2, Il1b, S100a9 (PMID 24747151)

Ampicillin results in decreased expression of mRNA:
- Ager (PMID 24747151)

Ampicillin results in increased expression of protein:
- Hmgb1 (PMID 24747151)

Ampicillin results in decreased activity of protein:
- Pon1 (PMID 16880604)

Interactions in context:
- [Vancomycin co-treated with Neomycin co-treated with Ampicillin co-treated with Metronidazole co-treated with Amphotericin B] results in decreased expression of ABCA1 mRNA (PMID 36464106)
- [Vancomycin co-treated with Neomycin co-treated with Ampicillin co-treated with Metronidazole co-treated with Amphotericin B] results in increased expression of ABCB11 mRNA (PMID 36464106)
- [Vancomycin co-treated with Neomycin co-treated with Ampicillin co-treated with Metronidazole co-treated with Amphotericin B] results in increased expression of ABCB1A mRNA (PMID 36464106)
- [Sodium Selenite results in increased abundance of Selenium] inhibits the reaction [[Vancomycin co-treated with Neomycin co-treated with Ampicillin co-treated with Metronidazole co-treated with Amphotericin B] results in increased expression of ABCC2 mRNA] (PMID 36464106)
- [Vancomycin co-treated with Neomycin co-treated with Ampicillin co-treated with Metronidazole co-treated with Amphotericin B] results in increased expression of ABCC2 mRNA (PMID 36464106)
- [Vancomycin co-treated with Neomycin co-treated with Ampicillin co-treated with Metronidazole co-treated with Amphotericin B] results in increased expression of ABCC3 mRNA (PMID 36464106)
- [Sodium Selenite results in increased abundance of Selenium] inhibits the reaction [[Vancomycin co-treated with Neomycin co-treated with Ampicillin co-treated with Metronidazole co-treated with Amphotericin B] results in increased expression of ABCG2 mRNA] (PMID 36464106)
- [Vancomycin co-treated with Neomycin co-treated with Ampicillin co-treated with Metronidazole co-treated with Amphotericin B] results in increased expression of ABCG2 mRNA (PMID 36464106)
- [Sodium Selenite results in increased abundance of Selenium] inhibits the reaction [[Vancomycin co-treated with Neomycin co-treated with Ampicillin co-treated with Metronidazole co-treated with Amphotericin B] results in decreased expression of ABCG5 mRNA] (PMID 36464106)
- [Vancomycin co-treated with Neomycin co-treated with Ampicillin co-treated with Metronidazole co-treated with Amphotericin B] results in decreased expression of ABCG5 mRNA (PMID 36464106)
- [Vancomycin co-treated with Metronidazole co-treated with Ampicillin co-treated with Neomycin] inhibits the reaction [bisphenol A results in decreased expression of ACACA protein] (PMID 37211107)
- [Vancomycin co-treated with Metronidazole co-treated with Ampicillin co-treated with Neomycin] inhibits the reaction [bisphenol A results in decreased expression of ACACB protein] (PMID 37211107)
- BAX results in increased susceptibility to Ampicillin (PMID 15731293)
- [Neomycin co-treated with Metronidazole co-treated with Ampicillin co-treated with Vancomycin] inhibits the reaction [Methamphetamine results in decreased expression of CLDN5 mRNA] (PMID 35390362)
- [Neomycin co-treated with Metronidazole co-treated with Ampicillin co-treated with Vancomycin] inhibits the reaction [Methamphetamine results in decreased expression of CLDN5 protein] (PMID 35390362)
- [Ampicillin co-treated with Vancomycin co-treated with Neomycin co-treated with Metronidazole] inhibits the reaction [Dextran Sulfate results in increased expression of CSF2 protein] (PMID 31442584)
- [Ampicillin co-treated with Vancomycin co-treated with Neomycin co-treated with Metronidazole] results in decreased expression of CSF2 protein (PMID 31442584)
- [Sodium Selenite results in increased abundance of Selenium] inhibits the reaction [[Vancomycin co-treated with Neomycin co-treated with Ampicillin co-treated with Metronidazole co-treated with Amphotericin B] results in decreased expression of CYP27A1 mRNA] (PMID 36464106)
- [Vancomycin co-treated with Neomycin co-treated with Ampicillin co-treated with Metronidazole co-treated with Amphotericin B] results in decreased expression of CYP27A1 mRNA (PMID 36464106)
- [Neomycin co-treated with Ampicillin co-treated with Vancomycin co-treated with Metronidazole] inhibits the reaction [Cadmium results in increased expression of CYP7A1 mRNA] (PMID 35934034)
- [Sodium Selenite results in increased abundance of Selenium] inhibits the reaction [[Vancomycin co-treated with Neomycin co-treated with Ampicillin co-treated with Metronidazole co-treated with Amphotericin B] results in decreased expression of CYP7A1 mRNA] (PMID 36464106)
- [Vancomycin co-treated with Metronidazole co-treated with Ampicillin co-treated with Neomycin] inhibits the reaction [bisphenol A results in increased expression of CYP7A1 protein] (PMID 37211107)
- [Vancomycin co-treated with Neomycin co-treated with Ampicillin co-treated with Metronidazole co-treated with Amphotericin B] results in decreased expression of CYP7A1 mRNA (PMID 36464106)
- [Vancomycin co-treated with Neomycin co-treated with Ampicillin co-treated with Metronidazole co-treated with Amphotericin B] results in decreased expression of CYP7B1 mRNA (PMID 36464106)
- [Sodium Selenite results in increased abundance of Selenium] inhibits the reaction [[Vancomycin co-treated with Neomycin co-treated with Ampicillin co-treated with Metronidazole co-treated with Amphotericin B] results in decreased expression of CYP8B1 mRNA] (PMID 36464106)
- [Vancomycin co-treated with Neomycin co-treated with Ampicillin co-treated with Metronidazole co-treated with Amphotericin B] results in decreased expression of CYP8B1 mRNA (PMID 36464106)
- [Sodium Selenite results in increased abundance of Selenium] inhibits the reaction [[Vancomycin co-treated with Neomycin co-treated with Ampicillin co-treated with Metronidazole co-treated with Amphotericin B] results in increased expression of FASN mRNA] (PMID 36464106)
- [Vancomycin co-treated with Neomycin co-treated with Ampicillin co-treated with Metronidazole co-treated with Amphotericin B] results in increased expression of FASN mRNA (PMID 36464106)
- [Neomycin co-treated with Ampicillin co-treated with Vancomycin co-treated with Metronidazole] inhibits the reaction [Cadmium results in decreased expression of FGF15 mRNA] (PMID 35934034)
- [Neomycin co-treated with Ampicillin co-treated with Vancomycin co-treated with Metronidazole] inhibits the reaction [Cadmium results in decreased expression of FGF15 protein] (PMID 35934034)
- [Vancomycin co-treated with Metronidazole co-treated with Ampicillin co-treated with Neomycin] inhibits the reaction [bisphenol A results in decreased expression of GPBAR1 protein] (PMID 37211107)
- [Neomycin co-treated with Ampicillin co-treated with Vancomycin co-treated with Metronidazole] inhibits the reaction [Cadmium results in increased expression of GPT protein] (PMID 35934034)
- [Sodium Selenite results in increased abundance of Selenium] inhibits the reaction [[Vancomycin co-treated with Neomycin co-treated with Ampicillin co-treated with Metronidazole co-treated with Amphotericin B] results in increased activity of GPT protein] (PMID 36464106)
- [Vancomycin co-treated with Neomycin co-treated with Ampicillin co-treated with Metronidazole co-treated with Amphotericin B] results in increased activity of GPT protein (PMID 36464106)
- [Sodium Selenite results in increased abundance of Selenium] inhibits the reaction [[Vancomycin co-treated with Neomycin co-treated with Ampicillin co-treated with Metronidazole co-treated with Amphotericin B] results in increased expression of HMGCR mRNA] (PMID 36464106)
- [Vancomycin co-treated with Neomycin co-treated with Ampicillin co-treated with Metronidazole co-treated with Amphotericin B] results in increased expression of HMGCR mRNA (PMID 36464106)
- [Metronidazole co-treated with Ampicillin co-treated with Neomycin] inhibits the reaction [bisphenol S results in increased expression of IL18 protein] (PMID 38908815)
- [Neomycin co-treated with Metronidazole co-treated with Ampicillin co-treated with Vancomycin] inhibits the reaction [Methamphetamine results in increased secretion of IL18 protein] (PMID 35390362)
- [Neomycin co-treated with Metronidazole co-treated with Ampicillin co-treated with Vancomycin] inhibits the reaction [Methamphetamine results in increased expression of and results in increased secretion of IL1B protein] (PMID 35390362)
- [Neomycin co-treated with Metronidazole co-treated with Ampicillin co-treated with Vancomycin] inhibits the reaction [Methamphetamine results in increased expression of IL1B mRNA] (PMID 35390362)
- [Ampicillin co-treated with Vancomycin co-treated with Neomycin co-treated with Metronidazole] inhibits the reaction [Dextran Sulfate results in increased expression of IL6 protein] (PMID 31442584)
- [Ampicillin co-treated with Vancomycin co-treated with Neomycin co-treated with Metronidazole] results in decreased expression of IL6 protein (PMID 31442584)
- Dextran Sulfate inhibits the reaction [[Ampicillin co-treated with Vancomycin co-treated with Neomycin co-treated with Metronidazole] results in decreased expression of IL6 protein] (PMID 31442584)
- [Neomycin co-treated with Ampicillin co-treated with Vancomycin co-treated with Metronidazole] inhibits the reaction [Cadmium results in increased expression of KRT19 mRNA] (PMID 35934034)
- [Sodium Selenite results in increased abundance of Selenium] inhibits the reaction [[Vancomycin co-treated with Neomycin co-treated with Ampicillin co-treated with Metronidazole co-treated with Amphotericin B] results in increased expression of LDLR mRNA] (PMID 36464106)
- [Vancomycin co-treated with Neomycin co-treated with Ampicillin co-treated with Metronidazole co-treated with Amphotericin B] results in increased expression of LDLR mRNA (PMID 36464106)
- [Sodium Selenite results in increased abundance of Selenium] inhibits the reaction [[Vancomycin co-treated with Neomycin co-treated with Ampicillin co-treated with Metronidazole co-treated with Amphotericin B] results in increased expression of LPIN1 mRNA] (PMID 36464106)
- [Vancomycin co-treated with Neomycin co-treated with Ampicillin co-treated with Metronidazole co-treated with Amphotericin B] results in increased expression of LPIN1 mRNA (PMID 36464106)
- [Neomycin co-treated with Metronidazole co-treated with Ampicillin co-treated with Vancomycin] inhibits the reaction [Methamphetamine results in increased expression of MYD88 mRNA] (PMID 35390362)
- [Neomycin co-treated with Metronidazole co-treated with Ampicillin co-treated with Vancomycin] inhibits the reaction [Methamphetamine results in increased expression of MYD88 protein] (PMID 35390362)
- [Vancomycin co-treated with Metronidazole co-treated with Ampicillin co-treated with Neomycin] inhibits the reaction [bisphenol A results in decreased expression of NR0B2 protein] (PMID 37211107)
- [Neomycin co-treated with Ampicillin co-treated with Vancomycin co-treated with Metronidazole] inhibits the reaction [Cadmium results in decreased expression of NR1H4 mRNA] (PMID 35934034)
- [Vancomycin co-treated with Metronidazole co-treated with Ampicillin co-treated with Neomycin] inhibits the reaction [bisphenol A results in decreased expression of NR1H4 protein] (PMID 37211107)
- [Neomycin co-treated with Metronidazole co-treated with Ampicillin co-treated with Vancomycin] inhibits the reaction [Methamphetamine results in decreased expression of OCLN mRNA] (PMID 35390362)
- [Neomycin co-treated with Metronidazole co-treated with Ampicillin co-treated with Vancomycin] inhibits the reaction [Methamphetamine results in decreased expression of OCLN protein] (PMID 35390362)
- [Neomycin co-treated with Metronidazole co-treated with Ampicillin co-treated with Vancomycin] inhibits the reaction [Methamphetamine results in increased expression of RELA mRNA] (PMID 35390362)
- [Neomycin co-treated with Metronidazole co-treated with Ampicillin co-treated with Vancomycin] inhibits the reaction [Methamphetamine results in increased expression of RELA protein] (PMID 35390362)
- [Vancomycin co-treated with Metronidazole co-treated with Ampicillin co-treated with Neomycin] inhibits the reaction [bisphenol A results in increased expression of SCD1 protein] (PMID 37211107)
- [Vancomycin co-treated with Neomycin co-treated with Ampicillin co-treated with Metronidazole co-treated with Amphotericin B] results in increased expression of SLC22A7 mRNA (PMID 36464106)
- [Vancomycin co-treated with Neomycin co-treated with Ampicillin co-treated with Metronidazole co-treated with Amphotericin B] results in increased expression of SQLE mRNA (PMID 36464106)
- [Sodium Selenite results in increased abundance of Selenium] inhibits the reaction [[Vancomycin co-treated with Neomycin co-treated with Ampicillin co-treated with Metronidazole co-treated with Amphotericin B] results in increased expression of SREBF1 mRNA] (PMID 36464106)
- [Vancomycin co-treated with Metronidazole co-treated with Ampicillin co-treated with Neomycin] inhibits the reaction [bisphenol A results in increased expression of SREBF1 protein] (PMID 37211107)
- [Vancomycin co-treated with Neomycin co-treated with Ampicillin co-treated with Metronidazole co-treated with Amphotericin B] results in increased expression of SREBF1 mRNA (PMID 36464106)
- [Vancomycin co-treated with Neomycin co-treated with Ampicillin co-treated with Metronidazole co-treated with Amphotericin B] results in increased expression of SREBF2 mRNA (PMID 36464106)
- [Neomycin co-treated with Metronidazole co-treated with Ampicillin co-treated with Vancomycin] inhibits the reaction [Methamphetamine results in decreased expression of TJP1 mRNA] (PMID 35390362)
- [Neomycin co-treated with Metronidazole co-treated with Ampicillin co-treated with Vancomycin] inhibits the reaction [Methamphetamine results in decreased expression of TJP1 protein] (PMID 35390362)
- [Neomycin co-treated with Metronidazole co-treated with Ampicillin co-treated with Vancomycin] inhibits the reaction [Methamphetamine results in increased expression of TLR4 mRNA] (PMID 35390362)
- [Neomycin co-treated with Metronidazole co-treated with Ampicillin co-treated with Vancomycin] inhibits the reaction [Methamphetamine results in increased expression of TLR4 protein] (PMID 35390362)
- TLR4 gene mutant form results in decreased susceptibility to [Neomycin co-treated with Metronidazole co-treated with Ampicillin co-treated with Vancomycin] (PMID 35390362)
- [Ampicillin co-treated with Vancomycin co-treated with Neomycin co-treated with Metronidazole] inhibits the reaction [Dextran Sulfate results in increased expression of TNF protein] (PMID 31442584)
- [Ampicillin co-treated with Vancomycin co-treated with Neomycin co-treated with Metronidazole] results in decreased expression of TNF protein (PMID 31442584)
- Dextran Sulfate inhibits the reaction [[Ampicillin co-treated with Vancomycin co-treated with Neomycin co-treated with Metronidazole] results in decreased expression of TNF protein] (PMID 31442584)
- [Neomycin co-treated with Metronidazole co-treated with Ampicillin co-treated with Vancomycin] inhibits the reaction [Methamphetamine results in increased expression of and results in increased secretion of TNF protein] (PMID 35390362)
- [Neomycin co-treated with Metronidazole co-treated with Ampicillin co-treated with Vancomycin] inhibits the reaction [Methamphetamine results in increased expression of TNF mRNA] (PMID 35390362)
- [Neomycin co-treated with Metronidazole co-treated with Ampicillin co-treated with Vancomycin] inhibits the reaction [Methamphetamine results in increased expression of TRAF6 mRNA] (PMID 35390362)
- [Neomycin co-treated with Metronidazole co-treated with Ampicillin co-treated with Vancomycin] inhibits the reaction [Methamphetamine results in increased expression of TRAF6 protein] (PMID 35390362)

Effects on cell and tissue processes:
- [Sodium Selenite results in increased abundance of Selenium] inhibits the reaction [[Vancomycin co-treated with Neomycin co-treated with Ampicillin co-treated with Metronidazole co-treated with Amphotericin B] results in increased alkaline phosphatase activity], in Plasma (PMID 36464106)
- [Vancomycin co-treated with Neomycin co-treated with Ampicillin co-treated with Metronidazole co-treated with Amphotericin B] results in increased alkaline phosphatase activity, in Plasma (PMID 36464106)
- [Metronidazole co-treated with Ampicillin co-treated with Neomycin] inhibits the reaction [bisphenol S results in increased apoptotic process], in Colon (PMID 38908815)
- [Metronidazole co-treated with Ampicillin co-treated with Neomycin] inhibits the reaction [[bisphenol S affects arachidonic acid metabolic process] which results in increased abundance of Arachidonic Acid], in Colon (PMID 38908815)
- [Neomycin co-treated with Ampicillin co-treated with Vancomycin co-treated with Metronidazole] inhibits the reaction [[Cadmium affects bile acid metabolic process] which results in increased abundance of Bile Acids and Salts], in Serum (PMID 35934034)
- [Neomycin co-treated with Ampicillin co-treated with Vancomycin co-treated with Metronidazole] inhibits the reaction [[Cadmium affects bile acid metabolic process] which results in increased abundance of Bile Acids and Salts], in Liver (PMID 35934034)
- [Sodium Selenite results in increased abundance of Selenium] inhibits the reaction [[Vancomycin co-treated with Neomycin co-treated with Ampicillin co-treated with Metronidazole co-treated with Amphotericin B] affects bile acid metabolic process], in Plasma (PMID 36464106)
- [Vancomycin co-treated with Neomycin co-treated with Ampicillin co-treated with Metronidazole co-treated with Amphotericin B] affects bile acid metabolic process, in Plasma (PMID 36464106)
- [Ampicillin co-treated with Vancomycin co-treated with Metronidazole co-treated with Neomycin co-treated with Amphotericin B] affects cadmium ion homeostasis, in Liver (PMID 32033263)
- [Neomycin co-treated with Ampicillin co-treated with Vancomycin co-treated with Metronidazole] inhibits the reaction [Cadmium results in increased cell population proliferation], in Bile Ducts (PMID 35934034)
- [Sodium Selenite results in increased abundance of Selenium] inhibits the reaction [[[Vancomycin co-treated with Neomycin co-treated with Ampicillin co-treated with Metronidazole co-treated with Amphotericin B] affects cholesterol metabolic process] which results in increased abundance of Cholesterol], in Hepatocytes (PMID 36464106)
- [Vancomycin co-treated with Neomycin co-treated with Ampicillin co-treated with Metronidazole co-treated with Amphotericin B] affects cholesterol metabolic process, in Hepatocytes (PMID 36464106)
- [[Vancomycin co-treated with Neomycin co-treated with Ampicillin co-treated with Metronidazole co-treated with Amphotericin B] affects cholesterol metabolic process] which results in increased abundance of Cholesterol, in Hepatocytes (PMID 36464106)
- [Neomycin co-treated with Metronidazole co-treated with Ampicillin co-treated with Vancomycin] inhibits the reaction [[Methamphetamine results in decreased intestinal epithelial structure maintenance] which results in decreased establishment of endothelial intestinal barrier], in Colon, Intestinal Mucosa (PMID 35390362)
- [Neomycin co-treated with Metronidazole co-treated with Ampicillin co-treated with Vancomycin] inhibits the reaction [[[Methamphetamine results in decreased intestinal epithelial structure maintenance] which results in decreased establishment of endothelial intestinal barrier] which results in increased secretion of Lipopolysaccharides], in Colon, Intestinal Mucosa (PMID 35390362)
- [Neomycin co-treated with Metronidazole co-treated with Ampicillin co-treated with Vancomycin] inhibits the reaction [Methamphetamine results in decreased homeostasis of number of cells], in Colon, Goblet Cells (PMID 35390362)
- [Neomycin co-treated with Metronidazole co-treated with Ampicillin co-treated with Vancomycin] promotes the reaction [TLR4 gene mutant form inhibits the reaction [Methamphetamine results in decreased homeostasis of number of cells]], in Colon, Goblet Cells (PMID 35390362)
- [Neomycin co-treated with Metronidazole co-treated with Ampicillin co-treated with Vancomycin] inhibits the reaction [Methamphetamine results in increased host-mediated regulation of intestinal microbiota composition], in Feces (PMID 35390362)
- [Neomycin co-treated with Metronidazole co-treated with Ampicillin co-treated with Vancomycin] results in increased host-mediated regulation of intestinal microbiota composition, in Feces (PMID 35390362)
- [Ampicillin co-treated with Vancomycin co-treated with Metronidazole co-treated with Neomycin co-treated with Amphotericin B] inhibits the reaction [[Cadmium results in decreased intestinal epithelial structure maintenance] which results in increased transport of fluorescein isothiocyanate dextran], in Intestines (PMID 32033263)
- [Neomycin co-treated with Metronidazole co-treated with Ampicillin co-treated with Vancomycin] inhibits the reaction [Methamphetamine results in decreased intestinal epithelial structure maintenance], in Colon, Intestinal Mucosa (PMID 35390362)
- [Metronidazole co-treated with Ampicillin co-treated with Neomycin] inhibits the reaction [bisphenol S results in increased macrophage migration], in Colon (PMID 38908815)
- [Vancomycin co-treated with Neomycin co-treated with Ampicillin co-treated with Metronidazole] results in decreased negative regulation of meiotic cell cycle, in Epididymis (PMID 39121937)
- [Neomycin co-treated with Metronidazole co-treated with Ampicillin co-treated with Vancomycin] inhibits the reaction [Methamphetamine results in increased negative regulation of mucus secretion], in Colon, Intestinal Mucosa (PMID 35390362)
- [Ampicillin co-treated with Vancomycin co-treated with Neomycin co-treated with Metronidazole] inhibits the reaction [[Dextran Sulfate results in increased prostaglandin biosynthetic process] which results in increased abundance of Dinoprostone], in Colon (PMID 31442584)
- [Ampicillin co-treated with Vancomycin co-treated with Neomycin co-treated with Metronidazole] results in decreased prostaglandin biosynthetic process, in Colon (PMID 31442584)
- [[Ampicillin co-treated with Vancomycin co-treated with Neomycin co-treated with Metronidazole] results in decreased prostaglandin biosynthetic process] which results in decreased abundance of Dinoprostone, in Colon (PMID 31442584)
- [Vancomycin co-treated with Metronidazole co-treated with Ampicillin co-treated with Neomycin] inhibits the reaction [bisphenol A results in increased regulation of triglyceride metabolic process], in Liver (PMID 37211107)
- [Vancomycin co-treated with Neomycin co-treated with Ampicillin co-treated with Metronidazole] results in decreased spermatogenesis, in Epididymis (PMID 39121937)
- [Metronidazole co-treated with Ampicillin co-treated with Neomycin] inhibits the reaction [[bisphenol S affects terpene metabolic process] which results in decreased abundance of madecassic acid], in Colon (PMID 38908815)
